MNXR174261: endo X3

Reaction: DNA combined with exogenous DNA to form a recombinational junction = resolution of recombinational junction formation of two intact strands
Not balanced or not checked.
EC numbers: 3.1.22.4 (Transferred entry: 3.1.21.10)

The same reaction in each source database:
- ModelSEED rxn17822 (endo X3; 3.1.22.4-RXN.c; Hje endonuclease; Holliday junction endonuclease CCE1; Holliday junction resolvase; Holliday junction-cleaving endonuclease; Holliday junction-resolving endoribonuclease; RusA Holliday junction resolvase; RusA endonuclease; RuvC endonuclease; SpCCe1 Holliday junction resolvase; crossover junction endodeoxyribonuclease; crossover junction endoribonuclease; cruciform-cutting endonuclease; endonuclease RuvC; endonuclease VII; endonuclease X3; resolving enzyme CCE1): DNA-Combined-With-Exogenous-DNA = Resolution-of-Recombinational-Junction
